2-Hydroxypropyl-beta-cyclodextrin
Homo sapiens, Comparative Toxicogenomics Database, MeSH D000073738

Interactions in context:
- [2-Hydroxypropyl-beta-cyclodextrin co-treated with hesperetin] inhibits the reaction [Benzo(a)pyrene results in increased expression of AHR protein] (PMID 21720915)
- [2-Hydroxypropyl-beta-cyclodextrin co-treated with hesperetin] inhibits the reaction [Benzo(a)pyrene results in increased expression of CYP1A1 protein] (PMID 21720915)

Effects on cell and tissue processes:
- 2-Hydroxypropyl-beta-cyclodextrin inhibits the reaction [Phenylpropanolamine results in increased cholesterol transport involved in cholesterol storage], in Neural Stem Cells, Cell Line, Tumor (PMID 27756839)
- 2-Hydroxypropyl-beta-cyclodextrin results in increased positive regulation of cholesterol efflux, in Neural Stem Cells, Cell Line, Tumor (PMID 27756839)
- [2-Hydroxypropyl-beta-cyclodextrin results in increased positive regulation of cholesterol efflux] which results in increased secretion of 24-hydroxycholesterol, in Neural Stem Cells, Cell Line, Tumor (PMID 27756839)
- 2-Hydroxypropyl-beta-cyclodextrin inhibits the reaction [Phenylpropanolamine results in increased positive regulation of necroptotic process], in Neural Stem Cells, Cell Line, Tumor (PMID 27756839)
- 2-Hydroxypropyl-beta-cyclodextrin inhibits the reaction [Phenylpropanolamine affects regulation of ATP metabolic process], in Neural Stem Cells, Cell Line, Tumor (PMID 27756839)
- 2-Hydroxypropyl-beta-cyclodextrin inhibits the reaction [[Phenylpropanolamine affects regulation of ATP metabolic process] which results in decreased abundance of Adenosine Triphosphate], in Neural Stem Cells, Cell Line, Tumor (PMID 27756839)
